# The Cyclic Peptide Nanotube (cPepNT) Family (TC 1.D.38)

Transporter Classification Database family. Class 1: Channels/Pores; subclass 1.D: Non-Ribosomally Synthesized Channels.

Ion channels and pores stand out from other possible transport mechanisms due to their high selectivity and efficiency in discriminating and transporting ions or molecules across membrane barriers. Montenegro et al. 2013 have designed artificial ion channel models that exploit the self-assembly of conformationally flat cyclic peptides (CPs) into supramolecular nanotubes. Because of the straightforward synthesis of cyclic peptides and the complete control over the internal diameter and external surface properties of the resulting hollow tubular suprastructure, CPs are good candidates for the fabrication of ion channels. Ion channel activity and selective transport of small molecules by these structures are examples of the great potential that cyclic peptide nanotubes show for the construction of functional artificial transmembrane transporters. A charge at the end of an ionic channel of this type may significantly alter the transport characteristics of the channel (Gong and Fan 2021).

Amphiphilic alcohols are able to form direct H-bonds with channel water and the tube. Both single and double water bridges with the tube were observed with methanol and ethanol. The different adsorption behaviors of the alcohols and water in the dehydrated cyclic peptide nanotube may lead to the potential application of these peptides as a means of separating alcohols from water (Xu et al. 2016).

The stacking of cyclic peptides is a promising strategy for the preparation of nanotubes (Rodríguez-Vázquez et al. 2014). This strategy allows precise control of the nanotube surface properties and the dimensions of the tube diameter, and the incorporation of 3- aminocycloalkanecarboxylate residues in the nanotube-forming peptides allows control over the internal properties of the supramolecular tube. The cyclic peptides are designed to interact with phospholipid bilayers, and the properties and orientation of the nanotube can be tuned by tailoring the peptide sequence. Hydrophobic peptides form transmembrane pores with a hydrophilic orifice, the nature of which has been exploited to transport ions and small molecules efficiently. These synthetic ion channels are selective for alkali metal ions (Na+, K+ or Cs+) over divalent cations (Ca2+) or anions (Cl-). Selectivity has not yet been achieved within the series of alkali metal ions, for which ion transport rates followed the diffusion rates in water. Amphipathic peptides form nanotubes that lie parallel to the membrane. Nanotube formation takes place on the surfaces of bacterial membranes, making them potential antimicrobial agents (Rodríguez-Vázquez et al. 2014).

Molecular dynamic simulations revealed that molecular charge, size, ability to form H-bonds and channel radius all influence the behaviors of NH4+ and NH3 in the cPepNT (Zhang et al. 2016). Higher electrostatic interactions, more H-bonds, and water-bridges were found in the NH4+ system, resulting in its having higher energy barriers, while NH3 can enter, exit and permeate the channels easily. These cPepNTs also transport glucose; in the transport pathway, non-bonded interactions between glucose, water molecules and the cPepNT facilitate the transport of the glucose (Joozdani and Taghdir 2020).

Self-assembling cyclic peptide nanotubes form nanopores when inserted in lipid bilayers, acting as ion and water permeable channels as noted above. In order to improve the versatility of these systems, it is possible to specifically design cyclic peptides with a combination of natural and non-natural amino acids, enabling the control of the nature of the inner cavity of the channels. The behavior of two types of self-assembling peptide motifs, alternating α-amino acids with γ- or δ-aminocycloalkanecarboxylic acids, can be studied via molecular dynamics (MD) simulations as reported by Calvelo et al. 2021. Blanco-González et al. 2021 also considered such structures. A combination of natural and nonnatural amino acids in the sequence enabled the control of both their outer surface and the inner cavity, affecting, for instance, their permeability to different molecules including water and ions. A computational study on these self-assembling peptide motifs, in which δ-aminocycloalkanecarboxylic acids alternate with natural α-amino acids, is presented. The presence of synthetic delta-residues creates hydrophobic regions in these α,δ-SCPNs, which makes them useful for the design of drug and diagnostic agent carrier systems. Using molecular dynamics simulations, the behavior of water molecules, different cations (Li+, Na+, K+, Cs+, and Ca2+), and their counter Cl- anions was studied (Blanco-González et al. 2021).

A simple strategy has been developed for the design of artificial membrane ion channels based on a self-assembled cylindrical beta-sheet peptide architecture (Ghadiri et al. 1994). This system --essentially stacks of peptide rings -- display good channel-mediated ion-transport activity with rates exceeding 107 ions s-1, rivales the performance of many naturally occurring counterparts. Such molecular assemblies should find use in the design of novel cytotoxic agents, membrane transport vehicles and drug-delivery systems.